Pathway figure: Representative example of maize embryos to illustrate the subcellular compartmentation of hexose-phosphates in plant cells
Paper: Liquid Chromatography Tandem Mass Spectrometry Quantification of 13C-Labeling in Sugars. Jean-Christophe Cocuron, et al. Metabolites. 2020 Jan;10(1):30. PMC7022953, F1

Caption: Representative example of maize embryos to illustrate the subcellular compartmentation of hexose-phosphates in plant cells. Developing maize embryos mainly import glucose and fructose as carbon sources. These sugars get phosphorylated into hexose-phosphate in the cytosol. The resulting hexose-phosphates are involved in major pathways: glycolysis (purple), and the oxidative pentose-phosphate pathway (OPPP; green). Full and dashed arrows represent one reaction or a multiple-step reaction, respectively: 1 is hexokinase; 2, phosphoglucose isomerase; 3 and 7, cytosolic and plastidial aldolases, respectively; 4 and 8, exchange of hexose-phosphates and triose-phosphates between cytosol and plastid, respectively; 5, starch synthesis; 6, oxidative part of the OPPP; 9, glucose 6-phosphatase; 10, sucrose phosphate synthase; and 11, invertase. Abbreviations in alphabetical order: E4Pp, plastidic erythrose 4-phosphate, FRU(ext), (extracellular) fructose; F6P, fructose 6-phosphate; GLC(ext), (extracellular) glucose; G6P, glucose 6-phosphate; H6Pp, plastidic hexose-phosphates; P5Pp, plastidic pentose-phosphates; S7Pp, plastidic sedoheptulose 7-phosphate; TP(p), (plastidic) triose-phosphates.
